Compound: (5Z,13E)-9alpha-Hydroxy-11,15-dioxoprosta-5,13-dienoate
KEGG compound C04758
Also called: 15-Dehydro-prostaglandin D2; 15-Keto-prostaglandin D2

## Properties
  Formula: C20H30O5
  Exact mass: 350.2093
  Mol weight: 350.45

## Reactions
  Prostaglandin D2 + NADP+ <=> (5Z,13E)-9alpha-Hydroxy-11,15-dioxoprosta-5,13-dienoate + NADPH + H+ (R02800, EC 1.1.1.196)

## Pathways
  Arachidonic acid metabolism (map00590)

## Classification
  Lipids > FA  Fatty acyls > FA03 Eicosanoids > FA0301 Prostaglandins

## Cross-references
  PubChem: 7326
  ChEBI: 15557
  LIPIDMAPS: LMFA03010206
  J-GLOBAL: J2.753.567D
